ADAM28 (Homo sapiens): relations recorded in Comparative Toxicogenomics Database
This database curates links between chemicals and genes. Its gene-to-gene pairs are inferred by rule, often only because both genes are linked to the same chemical, so the cited papers may not show a direct effect.

ADAM28 has its expression controlled by NOG [PMID 27188386].
ADAM28 is affected by 17beta-estradiol [PMID 20660070]; 17beta-hydroxy-5alpha-androstan-3-one [PMID 29581250]; 2,3,7,8-tetrachlorodibenzodioxine [PMID 22298810]; 2-palmitoylglycerol [PMID 37199045]; 4,4'-sulfonyldiphenol [PMID 31601247]; CGP 52608 [PMID 28238834]; Gold [PMID 29705079]; N(alpha)-methyl-L-tryptophan [PMID 31054353]; N-Nitrosopyrrolidine [PMID 32234424]; aflatoxin B1 [PMID 27153756, 30157460]; all-trans-retinoic acid [PMID 33167477]; benzo[a]pyrene [PMID 22316170, 27901495, 32234424, 34015484]; benzo[e]pyrene [PMID 30157460]; calcitriol [PMID 16002434]; carbamazepine [PMID 25979313]; dioxygen [PMID 26516004]; dorsomorphin [PMID 27188386]; entinostat [PMID 27188386]; mercury dibromide [PMID 27188386]; methapyrilene [PMID 30157460]; p-chloromercuribenzoic acid [PMID 26272509, 27188386]; panobinostat [PMID 26272509, 27188386]; paracetamol [PMID 26690555]; phenylmercury acetate [PMID 26272509, 27188386]; progesterone [PMID 20660070].
ADAM28 is affected by succimer [PMID 26378955]; trichostatin A [PMID 24935251]; triclosan [PMID 30510588]; valproic acid [PMID 17292431, 23179753, 24383497, 25192806, 25979313, 28001369 and 1 more]; zoledronic acid [PMID 24714768].
ADAM28 is in a complex with RORA.